CSTF3: pathway-derived functional interactions
Reactome functional interaction network. Organism: Homo sapiens.

- CSTF3 acts on [activation, same complex, shared input] CPSF1, CPSF3, CPSF4, PAPOLA.
- CSTF3 is acted on by [catalysis, same complex, shared input] CLP1, CPSF6, CPSF7, NUDT21, PCF11.
- CSTF3 is functionally linked, without direction, to [same complex, shared input] ALYREF, CHTOP, CPSF2, DDX39A, DDX39B, FIP1L1, NCBP1, NCBP2, PABPN1, POLDIP3, SARNP, SYMPK, THOC1, THOC2, THOC3, THOC5, THOC6, THOC7, WDR33, ZC3H11A.
- CSTF3 is functionally linked, without direction, to [same complex] AQR, BCAS2, BUD31, CASC3, CCAR1, CD2BP2, CDC40, CDC5L, CHERP, CRNKL1, CSTF1, CSTF2, CSTF2T, CTNNBL1, CWC15, CWC22, CWC25, CWC27, DDX23, DDX42, DDX46, DDX5, DHX15, DHX16, DHX38, DHX9, DNAJC8, EFTUD2, EIF4A3, ELAVL1, ELAVL2, FUS, GPKOW, GTF2F1, GTF2F2, HNRNPA0, HNRNPA1, HNRNPA2B1, HNRNPA3, HNRNPC, HNRNPD, HNRNPF, HNRNPH1, HNRNPH2, HNRNPK, HNRNPL, HNRNPM, HNRNPR, HNRNPU, HNRNPUL1, HSPA8, ISY1, MAGOH, MAGOHB, PCBP1, PCBP2, PHF5A, PLRG1, POLR2A, POLR2B, POLR2C, POLR2D, POLR2E, POLR2F, POLR2G, POLR2H, POLR2I, POLR2J, POLR2K, POLR2L, PPIE, PPIL1, PQBP1, PRCC, PRPF19, PRPF6, PRPF8, PTBP1, PUF60, RBM17, RBM22, RBM5, RBM8A, RBMX, RNPS1, SF3A1, SF3A2, SF3A3, SF3B1, SF3B2, SF3B3, SF3B4, SF3B5, SF3B6, SLU7, SMNDC1, SNRNP200, SNRNP40, SNRPA1, SNRPB, SNRPB2, SNRPD1, SNRPD2, SNRPD3, SNRPE, SNRPF, SNRPG, SNRPN, SNW1, SRRM1, SRRM2, SRRT, SRSF1, SRSF11, SRSF2, SRSF3, SRSF4, SRSF5, SRSF6, SRSF7, SRSF9, SUGP1, TXNL4A, U2AF1, U2AF1L4, U2AF2, U2SURP, UPF3B, WBP11, XAB2, YBX1.